# PNP
Organism: Homo sapiens

Complexes listed under this subunit:
1. PNP homotrimer complex: PNP x3 [CORUM, PDB; PMID 2104852; PDB:3ggs, PDB:4gka, PDB:3phb, PDB:3gb9, PDB:4eb8, PDB:4ear, PDB:3k8o, PDB:5ugf]